Reaction: D-glucose = D-glucose 6-phosphate
Not balanced or not checked.
Compounds:
- D-glucose (MNXM1364061; chebi:4167), C6H12O6, charge 0, SMILES OC[C@H]1OC(O)[C@H](O)[C@@H](O)[C@@H]1O
- D-glucose 6-phosphate (MNXM1364111; chebi:61548), C6H11O9P, charge -2, SMILES O=P([O-])([O-])OC[C@H]1OC(O)[C@H](O)[C@@H](O)[C@@H]1O

The same reaction in each source database:
- ModelSEED: D-Glucose = D-glucose-6-phosphate

Names: Polyphosphate:D-glucose 6-phosphotransferase; R02185; polyphosphate--glucose phosphotransferase
EC numbers: 2.7.1.63 (polyphosphate--glucose phosphotransferase)
Source identifiers: ModelSEED rxn06118
MetaNetX MNXR135147
